Organism: Acinetobacter baylyi (strain ATCC 33305 / BD413 / ADP1)

Sub-pathway: L-isoleucine from 2-oxobutanoate
Step 2 of 4: Ketol-acid reductoisomerase (NADP(+)), gene ilvC (ACIAD3102), UniProt Q6F821, EC 1.1.1.86
  (2R)-2,3-dihydroxy-3-methylbutanoate + NADP(+) = (2S)-2-acetolactate + NADPH + H(+) [RHEA:22068]
  (2R,3R)-2,3-dihydroxy-3-methylpentanoate + NADP(+) = (S)-2-ethyl-2-hydroxy-3-oxobutanoate + NADPH + H(+) [RHEA:13493]
  Cofactors: Mg(2+)
  Function: Involved in the biosynthesis of branched-chain amino acids (BCAA). Catalyzes an alkyl-migration followed by a ketol-acid reduction of (S)-2-acetolactate (S2AL) to yield (R)-2,3-dihydroxy-isovalerate. In the isomerase reaction, S2AL is rearranged via a Mg-dependent methyl migration to produce 3-hydroxy-3-methyl-2-ketobutyrate (HMKB). In the reductase reaction, this 2-ketoacid undergoes a metal-dependent reduction by NADPH to yield (R)-2,3-dihydroxy-isovalerate.
  Evidence for the pathway: by sequence model
Step 3 of 4: Dihydroxy-acid dehydratase 1, gene ilvD1 (ACIAD1266), UniProt Q6FCR9, EC 4.2.1.9
  (2R)-2,3-dihydroxy-3-methylbutanoate => 3-methyl-2-oxobutanoate + H2O [RHEA:24809]
  (2R,3R)-2,3-dihydroxy-3-methylpentanoate => (S)-3-methyl-2-oxopentanoate + H2O [RHEA:27694]
  Cofactors: [2Fe-2S] cluster, Mg(2+)
  Evidence for the pathway: by sequence model
Step 3 of 4: Dihydroxy-acid dehydratase 2, gene ilvD2 (ACIAD3636), UniProt Q6F6Q0, EC 4.2.1.9
  (2R)-2,3-dihydroxy-3-methylbutanoate => 3-methyl-2-oxobutanoate + H2O [RHEA:24809]
  (2R,3R)-2,3-dihydroxy-3-methylpentanoate => (S)-3-methyl-2-oxopentanoate + H2O [RHEA:27694]
  Cofactors: [2Fe-2S] cluster, Mg(2+)
  Function: Functions in the biosynthesis of branched-chain amino acids. Catalyzes the dehydration of (2R,3R)-2,3-dihydroxy-3-methylpentanoate (2,3-dihydroxy-3-methylvalerate) into 2-oxo-3-methylpentanoate (2-oxo-3-methylvalerate) and of (2R)-2,3-dihydroxy-3-methylbutanoate (2,3-dihydroxyisovalerate) into 2-oxo-3-methylbutanoate (2-oxoisovalerate), the penultimate precursor to L-isoleucine and L-valine, respectively.
  Evidence for the pathway: by sequence model

Pathway: L-isoleucine biosynthesis (amino-acid biosynthesis) in Acinetobacter baylyi (strain ATCC 33305 / BD413 / ADP1).
